# Phosphoserine aminotransferase (SER1, YOR184W, UniProt P33330); also called PSAT, Phosphohydroxythreonine aminotransferase

Organism: Saccharomyces cerevisiae S288C
EC: 2.6.1.52
General function: Involved in metabolic process
Specific function: Catalyzes the reversible conversion of 3- phosphohydroxypyruvate to phosphoserine and of 3-hydroxy-2-oxo-4- phosphonooxybutanoate to phosphohydroxythreonine

## Reactions
Phosphohydroxypyruvic acid + L-Glutamic acid => Oxoglutaric acid + DL-O-Phosphoserine
L-Glutamic acid + 2-Oxo-3-hydroxy-4-phosphobutanoic acid <=> Oxoglutaric acid + O-Phospho-4-hydroxy-L-threonine
Phosphohydroxypyruvic acid + L-Glutamic acid => O-Phospho-L-serine + Oxoglutaric acid

## Pathways
glycine metabolism (PW002398); serine metabolism (PW002402); Glycine, serine and threonine metabolism (ec00260); Methane metabolism (ec00680); Vitamin B6 metabolism (ec00750)

## Metabolites
DL-O-Phosphoserine; Oxoglutaric acid; L-Glutamic acid; O-Phospho-4-hydroxy-L-threonine; 2-Oxo-3-hydroxy-4-phosphobutanoic acid; Phosphohydroxypyruvic acid; O-Phospho-L-serine

## Gene Ontology
Function: binding; cofactor binding; pyridoxal phosphate binding; catalytic activity
Process: metabolic process; cellular metabolic process; cellular amino acid and derivative metabolic process; cellular amino acid metabolic process; serine family amino acid metabolic process; L-serine metabolic process; L-serine biosynthetic process

## References
PMID 8017107, PMID 7553933, PMID 9169874, PMID 14562106, PMID 18407956